MNXR166062: peptide-methionine (S)-S-oxide reductase

Reaction: [thioredoxin]-dithiol + L-methionine (S)-S-oxide = [thioredoxin]-disulfide + L-methionine + H2O
Not balanced or not checked.
Compounds:
- [thioredoxin]-dithiol (MNXM1090213; rheaG:10698)
- L-methionine (S)-S-oxide (MNXM1106045; chebi:58772), C5H11NO3S, charge 0, SMILES C[S@](=O)CC[C@H]([NH3+])C(=O)[O-]
- [thioredoxin]-disulfide (MNXM1090214; rheaG:10700)
- L-methionine (MNXM738804; chebi:57844), C5H11NO2S, charge 0, SMILES CSCC[C@H]([NH3+])C(=O)[O-]
- H2O (WATER; mnx:WATER), H2O, charge 0, SMILES [H]O[H]
EC numbers: 1.8.4.11 (peptide-methionine (S)-S-oxide reductase); 1.8.4.13 (L-methionine (S)-S-oxide reductase)

The same reaction in each source database:
- Rhea 19993: [thioredoxin]-disulfide + L-methionine + H2O = L-methionine (S)-S-oxide + [thioredoxin]-dithiol
